microRNA: ath-miR157a-5p
Species: Arabidopsis thaliana
Database: miRTarBase
Content: experimentally tested microRNA to target interactions; genes are those of the organism named

Repressed targets with strong evidence (1):
- SPL3 (squamosa promoter binding protein-like 3): GFP reporter assay (site GCUUUGCUUACUCUCUUCUGUCAGUC); PMID 17217458
